A drug group

Class:
* Antineoplastic
* DG03137  MEK inhibitor

The drug group described above: Avutometinib
KEGG drug group DG03255

Members:
* D12515  Avutometinib (USAN/INN)
* D12534  Avutometinib potassium (USAN)
